Sofinicline (USAN)
KEGG drug D09382

Properties:
- Formula: C10H11Cl2N3
- Exact mass: 243.0330
- Mol weight: 244.12

Efficacy:
- Dementia therapeutic agent, Nicotinic acetylcholine receptor agonist

Targets:
- CHRNA4/CHRNB2

Pathways of the targets:
- Neuroactive ligand-receptor interaction (hsa04080)
- Cholinergic synapse (hsa04725)

Class:
- Neuropsychiatric agent
- DG01571  Nicotinic cholinergic receptor partial agonist

Classification:
- Drug groups > Neuropsychiatric agent > DG01571  Nicotinic cholinergic receptor partial agonist > DG01286  Sofinicline
- Target-based classification of drugs > Ion channels > Ligand-gated ion channels > Acetylcholine (nicotinic) > CHRNA4/CHRNB2

Comment:
- Attention deficit/hyperactivity disorder, neuropathic pain, Alzheimer's type dementia
- Chemical structure group: DG01286

Cross-references:
- CAS: 799279-80-4
- PubChem: 96026062
- LigandBox: D09382
